Type: protein
Organism: Homo sapiens

Curated causal relations that act on it:
Ub:E2 (complex: E2 conjugating enzyme, Ubiquitin) up-regulates the activity of [this protein] by ubiquitination.
  Evidence (PMID 34199813; Homo sapiens): The ubiquitination process is mediated sequentially by three classes of enzymes consisting of a Ub-activating enzyme E1, a Ub-conjugating enzyme E2, and a Ub ligase E3. Ub is first activated by E1 in an adenosine 5′-triphosphate (ATP)-dependent manner t

Regulated entity: RNF166
Identifier: Q96A37
Protein name: E3 ubiquitin-protein ligase RNF166